Curated chemical-gene interactions, Comparative Toxicogenomics Database
Organism: Rattus norvegicus

Interactions in context:
- the compound inhibits the reaction [Simvastatin results in increased activity of CASP3 protein] (PMID 15200425)
- the compound inhibits the reaction [Simvastatin results in decreased expression of CYP17A1 mRNA] (PMID 21918126)
- [FNTA protein binds to FNTB protein] binds to [the compound analog co-treated with KRAS protein] (PMID 10673434)
- the compound inhibits the reaction [Simvastatin inhibits the reaction [Smoke analog results in increased expression of MMP9 mRNA]] (PMID 19299917)
- the compound inhibits the reaction [Simvastatin inhibits the reaction [Smoke analog results in increased secretion of MMP9 protein]] (PMID 19299917)

Effects on cell and tissue processes:
- the compound inhibits the reaction [Lovastatin results in decreased apoptotic process], in Neurons, Cells, Cultured (PMID 19741129)
- the compound inhibits the reaction [Lovastatin results in increased apoptotic process], in Ovary, Cell Line, Tumor (PMID 17180086)
- the compound inhibits the reaction [Lovastatin results in decreased cell population proliferation], in Kidney Tubules, Proximal, Cells, Cultured (PMID 10412747)
- the compound inhibits the reaction [Simvastatin inhibits the reaction [EDN1 protein results in increased cell population proliferation]], in Basilar Artery, Muscle, Smooth, Vascular, Myocytes, Smooth Muscle, Cells, Cultured (PMID 20644009)
- the compound inhibits the reaction [Simvastatin results in decreased monoatomic ion transport], in Basilar Artery, Muscle, Smooth, Vascular, Myocytes, Smooth Muscle, Cells, Cultured (PMID 20644009)
- the compound inhibits the reaction [Simvastatin results in decreased regulation of monoatomic ion transmembrane transporter activity], in Basilar Artery, Muscle, Smooth, Vascular, Myocytes, Smooth Muscle, Cells, Cultured (PMID 20644009)

Compound: farnesyl pyrophosphate (MeSH C004808)
